dihydrozeatin-7-N-glucose (cpd24524) in ModelSEED biochemistry

formula C16H25N5O6, charge 0, mass 383.0; SMILES CC(CO)CCNc1ncnc2ncn([C@H]3O[C@H](CO)[C@@H](O)[C@H](O)[C@H]3O)c12; InChIKey WSELIHNWDGFXRQ-CLORPHGJSA-N

MetaCyc CPD-4615

Formed in:
- Dihydrozeatin + UDP-GLUCOSE <=> UDP + H+ + dihydrozeatin-7-N-glucose (rxn23981, EC 2.4.1.-)
- UDP-glucose + Dihydrozeatin <=> UDP + H+ + dihydrozeatin-7-N-glucose (rxn23982, EC 2.4.1.-)